Reaction: Phytoceramide (MNXM1107876) + 2 Ferrocytochrome b5 (MNXM726616) + O2 (MNXM735438) = 2 Ferricytochrome b5 (MNXM726598) + a (4R,8E)-4-hydroxysphingenine ceramide (MNXM7267) + 2 H2O (WATER)
Not balanced or not checked.

The same reaction in each source database:
- KEGG: Phytoceramide + 2 Ferrocytochrome b5 + Oxygen + 2 H+ <=> (4R,8E)-4-Hydroxysphing-8-enine ceramide + 2 Ferricytochrome b5 + 2 H2O

Names: (4R)-4-hydroxysphinganine ceramide,ferrocytochrome b5:oxygen oxidoreductase (8,9-trans-dehydrogenating); sphingolipid 8-(E/Z)-desaturase
EC numbers: 1.14.19.29 (sphingolipid 8-(E/Z)-desaturase)
Source identifiers: KEGG R11009
MetaNetX MNXR114313
